Enrichment of genes for major carbon fixation pathways
Comparative metagenomics of microbial communities inhabiting deep-sea hydrothermal vent chimneys with contrasting chemistries. Wei Xie, et al. ISME J. 2011 Mar;5(3):414-426. PMC3105715, F2

Enrichment of genes for major carbon fixation pathways. (a) CBB cycle; (b) rTCA cycle; (c) 3-HP cycle; (d) reductive acetyl-CoA pathway. Diagrams are based on KEGG pathway maps. When available, enzyme classification numbers for each step were included in boxes. Box color indicated the odds ratio of each enzyme with darker red and green color representing higher odds ratio of respective enzyme in the chimney 4143-1 and lost city chimney metagenome, respectively.
